Network: Escherichia NleA to COPII vesicle formation
KEGG network element N01290, Homo sapiens
Type: Pathogen

Definition:
NleA -| SEC24

Steps:
Step 1: NleA (nleA) inhibits SEC24 (SEC24A, SEC24B, SEC24C, SEC24D).

Perturbants:
- K16041 (NleA)  nleA; non-LEE-encoded effector NleA

Genes:
- SEC24A; SEC24 homolog A, COPII coat complex component (GeneID 10802)
- SEC24B; SEC24 homolog B, COPII coat complex component (GeneID 10427)
- SEC24C; SEC24 homolog C, COPII coat complex component (GeneID 9632)
- SEC24D; SEC24 homolog D, COPII coat complex component (GeneID 9871)

Network maps:
- Pathogenic Escherichia coli (nt06180)

Pathways:
- Pathogenic Escherichia coli infection (hsa05130)

Diseases:
- Enterohemorrhagic Escherichia coli (EHEC) infection (H00277)
- Enteropathogenic Escherichia coli (EPEC) infection (H00278)

References:
- Thanabalasuriar A et al. Sec24 interaction is essential for localization and virulence-associated function of the bacterial effector protein NleA. Cell Microbiol 14:1206-18 (2012) doi:10.1111/j.1462-5822.2012.01789.x
- Reddick LE and Alto NM. Bacteria fighting back: how pathogens target and subvert the host innate immune system. Mol Cell 54:321-8 (2014) doi:10.1016/j.molcel.2014.03.010
